Curated chemical-gene interactions, Comparative Toxicogenomics Database
Organism: organism not stated

The compound results in decreased activity of protein:
- CYP2C19, CYP2C9 (PMID 16556082)
- CYP17A1 (PMID 18985049)
- CYP19A1 (PMID 20087668)
- CYP3A4 (PMID 12388057)
- NR1I2 (PMID 18583127)

The compound results in increased activity of protein:
- CYP19A1 (PMID 31330226)
- NR1I2 (PMID 18583127)

The compound results in decreased expression of:
- CYP3A4 (PMID 19077665)

The compound analog results in decreased activity of protein:
- NR1I2 (PMID 18583127)

The compound analog results in increased activity of protein:
- NR1I2 (PMID 18583127)

Interactions in context:
- ABCC1 affects the susceptibility to the compound (PMID 18466103)
- ABCC2 affects the susceptibility to the compound (PMID 18466103)
- [the compound binds to and results in increased activity of AHR protein] which results in increased expression of CYP1A1 mRNA (PMID 17283379)
- the compound inhibits the reaction [CEBPA protein results in increased expression of HAMP mRNA] (PMID 17966066)
- the compound inhibits the reaction [CEBPB protein results in increased expression of HAMP mRNA] (PMID 17966066)
- [the compound results in increased activity of CYP19A1 protein] which results in increased chemical synthesis of Estrone (PMID 31330226)
- the compound inhibits the reaction [CYP3A4 protein results in increased hydroxylation of Testosterone] (PMID 21964476)
- the compound inhibits the reaction [CYP3A4 protein results in increased susceptibility to 3-(3,5-dichlorophenyl)-2,4-thiazolidinedione] (PMID 21964476)
- the compound inhibits the reaction [[NR1I2 binds to HNF4A] which results in increased expression of CYP3A4] (PMID 19077665)
- the compound inhibits the reaction [tofacitinib results in decreased activity of CYP3A4 protein] (PMID 31414593)
- [the compound results in decreased activity of CYP3A4 protein] which results in decreased metabolism of brucine (PMID 23707193)
- [the compound binds to and results in decreased activity of NR3C1 protein] which results in decreased expression of NR1I2 (PMID 21333771)
- the compound binds to and results in decreased activity of NR3C1 protein (PMID 21333771)

Effects on cell and tissue processes:
- the compound results in increased negative regulation of androgen receptor signaling pathway (PMID 19689407)
- [the compound results in decreased activity of CYP17A1 protein] which results in increased negative regulation of lyase activity, in Cell-Free System (PMID 31330226)
- [[the compound results in decreased activity of CYP17A1 protein] which results in increased negative regulation of lyase activity] which results in decreased chemical synthesis of Androstenedione, in Cell-Free System (PMID 31330226)
- [the compound results in decreased activity of CYP17A1 protein] which results in increased negative regulation of oxidoreductase activity, in Cell-Free System (PMID 31330226)
- [[the compound results in decreased activity of CYP17A1 protein] which results in increased negative regulation of oxidoreductase activity] which results in decreased chemical synthesis of 17-alpha-Hydroxyprogesterone, in Cell-Free System (PMID 31330226)

Compound: Ketoconazole (MeSH D007654)
